Organism: Rhodococcus jostii (strain RHA1)

Sub-pathway: phosphatidylethanolamine from CDP-diacylglycerol
Step 2 of 2: Phosphatidylserine decarboxylase proenzyme, gene psd (RHA1_ro02159), UniProt Q0SES0, EC 4.1.1.65
  a 1,2-diacyl-sn-glycero-3-phospho-L-serine + H(+) = a 1,2-diacyl-sn-glycero-3-phosphoethanolamine + CO2 [RHEA:20828]
  Cofactors: pyruvate
  Location: Cell membrane; Peripheral membrane protein
  Function: Catalyzes the formation of phosphatidylethanolamine (PtdEtn) from phosphatidylserine (PtdSer).
  Evidence for the pathway: by sequence model

Pathway: phosphatidylethanolamine biosynthesis (phospholipid metabolism) in Rhodococcus jostii (strain RHA1).
